Organism: Homo sapiens
Source: PhosphoSitePlus regulatory sites

Modified sites with a known effect (3):
- S688 phosphorylation: APRSAPPsPPFPPPP | function: molecular association, regulation | process: cell motility, inhibited | protein binding: Abl (disrupted) | PMID 22216253
- S808 phosphorylation: PPPPPVFsPTAAFPV | function: molecular association, regulation | process: cell motility, inhibited | protein binding: Abl (disrupted) | PMID 22216253
- S1118 phosphorylation: VRRPRSRsRDSGDEN | process: cell motility, altered; cytoskeletal reorganization | PMID 20471940

Protein: PALLD (palladin, cytoskeletal associated protein)
Protein type: Cytoskeletal; Motility/polarity/chemotaxis
UniProt: Q8WX93
